Relations of Homo sapiens GSTTP2 in Comparative Toxicogenomics Database, through Pathway Commons

GSTTP2 is affected by benzo[a]pyrene [PMID 27901495]; valproic acid [PMID 29154799].